Coordinating muscle-specific gene expression with cell cycle exit
Coordinating cell proliferation and differentiation: Antagonism between cell cycle regulators and cell type-specific gene expression. Suzan Ruijtenberg, et al. Cell Cycle. 2016;15(2):196-212. PMC4825819, F5

Coordinating muscle-specific gene expression with cell cycle exit. (A) In proliferating cells, muscle-specific gene expression is prevented by phosphorylation of MyoD by CDK2-cyclin E, as well as inhibition of the collaborating MEF2 transcription factor by CDK4/6-cyclin D. In addition the scaffolding protein KAP1 is bound to MyoD-E12 and MEF2 transcription factors, which results in the recruitment of co-repressor complexes that also methylate and inhibit MyoD and MEF2. The presence of PcG complexes further inhibits transcription of muscle specific genes. Reduction of growth factors allows differentiation, in part through downregulation of the inhibitory phosphorylations. Simultaneously, differentiation signals induce p38 MAPK activation. Activation of p38 results in phosphorylation of BAF60c bound to MyoD, which triggers the assembly of a functional SWI/SNF complex onto the preassembled MyoD/BAF60c pioneer complex. Recruitment of the SWI/SNF chromatin remodeler contributes to the replacement of PcG complexes and results in the formation of an open and active chromatin state. In addition, p38 MAPK phosphorylates MEK2, which induces recruitment of an MLL2-menin HMT transcriptional activator. As a third mechanism, activation of the p38 MAPK pathway leads to phosphorylation of KAP1, thereby triggering release of co-repressors and recruitment of co-activators at target gene promoters. See text for further information and references.

Automatic matches of the figure's words to Homo sapiens gene names (unchecked): CDK2, CDK6, CDK4, GDA
